anthranilate synthase component II (Anthranilate synthase component II, trpD, UniProt P00904)

Organism: Escherichia coli K-12
EC: 4.1.3.27; 2.4.2.18

Function:
Involved in anthranilate phosphoribosyltransferase activity. Chorismate + L-glutamine = anthranilate + pyruvate + L-glutamate.

Reactions catalysed:
2-Aminobenzoic acid + Phosphoribosyl pyrophosphate => Pyrophosphate +  N-(5-phosphoribosyl)-anthranilate